Caption: During allograft rejection, alloantibodies, inflammatory cytokines and growth factors mediate activation of the mTOR signaling pathway. Assembly of the mTORC2 complex facilitates the phosphorylation and activation of Akt, which alone is sufficient to mediate EC activation responses and the transcriptional activation of VEGF. pAkt is well established to facilitate cell survival responses but also mediates growth, proliferation and migration and protein synthesis via mTORC1-dependent responses including two substrates S6K1 and 4EBP1. In EC these events are critical for proliferation and the neoangiogenesis reaction. mTORC1-mediated signals also enhance the expression of HIF-1 (a hypoxia response transcription factor), which induces the expression of VEGF. These signals are regulated by cell intrinsic proteins including PRAS40 and Deptor, and can be targeted therapeutically by rapalogs.
Paper: TARGETING THE INTRAGRAFT MICROENVIRONMENT AND THE DEVELOPMENT OF CHRONIC ALLOGRAFT REJECTION. Olivier Dormond, et al. Hum Immunol. ;73(12):1261-1268. PMC3496805, F2
Pathway figure: TARGETING THE INTRAGRAFT MICROENVIRONMENT AND THE DEVELOPMENT OF CHRONIC ALLOGRAFT REJECTION
